Fragmentation pathways of the nine compounds in WTHXC
Identification, Determination and Transdermal Behavior Characterization of Nine Components in WenTong HuoXue Cream by UPLC-MS/MS. Xinran Zhang, et al. Pharmaceuticals (Basel). 2026 Jun;19(6). PMC13304953, F2

Fragmentation pathways of the nine compounds in WTHXC. (A) Proposed fragmentation pathway of DHC. (B) Proposed fragmentation pathway of IMP. (C) Proposed fragmentation pathway of IIMP. (D) Proposed fragmentation pathway of XAN. (E) Proposed fragmentation pathway of OPH. (F) Proposed fragmentation pathway of LIG. (G) Proposed fragmentation pathway of FA. (H) Proposed fragmentation pathway of HSYA. (I) Proposed fragmentation pathway of CGA
